Signal Transduction in Fibroblasts (SBML model, repository cellcollective/ccapi) (part 4 of 4)

Publication: PMID 18250321

This model represents a set of generic, commonly expressed receptor signaling pathways, including EGFR, G-protein-coupled receptor (alpha i, alpha q, alpha 12/13, and alpha s ligands), integrin, and stress pathways.

- SAPK [cytosol]: level 1 if S_66 = 1 and not (S_115 = 1 and S_90 = 1 or S_130 = 1 and S_90 = 1) or S_48 = 1 and not (S_115 = 1 and S_90 = 1 or S_130 = 1 and S_90 = 1); otherwise 0
   inputs: MKK7 [cytosol] (activates), MKPs [cytosol] (inhibits), PP2A [cytosol] (inhibits), Sek1 [cytosol] (activates), SAPK [cytosol] (activates)
   MKK7 [10, 32, 4, 33, 12, 17, 28, 9, 20, 31, 19, 15, 21] OR SEK1 [8, 32, 24, 33, 29, 12, 10, 4, 22, 31, 17, 6, 19, 11, 21, 9, 20, 11, 13, 28, 34] activate SAPK. SAPK is deactivated by PP2A [14, 17, 2] OR MKPs [32, 17, 27, 31] when SAPK is ON. They are made dominant.
- Gab1 [cytosol]: level 1 if S_98 = 1 and S_3 = 1 and not (S_91 = 1) and not (S_38 = 1) or S_91 = 1 and S_67 = 1 and S_3 = 1 and not (S_38 = 1); otherwise 0
   inputs: PIP3_345 [cytosol] (activates), Grb2 [cytosol] (activates), SHP2 [cytosol] (inhibits), EGFR [cytosol] (activates), Gab1 [cytosol] (dual effect)
   Grb2 is a positive regulator and is necessary for the recruitment of Gab1 to the EGF receptor {[11, 12, 9, 2, 8, 6]. EGFR is a necessery positive regulator of Gab1 {[3, 10, 1, 4, 11, 8]}. PIP3_345 is also a positive regulator on the recruitment level, but only to prolong the activation of Gab1 {[14, 18, 6]}. SHP2 is a dominant negative regulator {[7, 4, 12, 16, 8]}. In summary, if Gab1 is OFF, EGFR AND Grb2 will turn it ON. If Gab1 is ON, EGFR AND PIP3_345 will keep it ON.
- IP3R1 [cytosol]: level 1 if S_26 = 1 and S_73 = 1 and not (S_77 = 1 and S_92 = 1 and S_73 = 1 or S_73 = 1 and S_92 = 1 and not (S_26 = 1)) or S_88 = 1 and not (S_77 = 1 and S_92 = 1 and S_73 = 1 or S_73 = 1 and S_92 = 1 and not (S_26 = 1) or S_130 = 1 and S_92 = 1) or S_80 = 1 and not (S_77 = 1 and S_92 = 1 and S_73 = 1 or S_92 = 1 and S_77 = 1 and S_80 = 1 and not (S_130 = 1) and not (S_26 = 1) and not (S_88 = 1) and not (S_73 = 1) or S_73 = 1 and S_92 = 1 and not (S_26 = 1)); otherwise 0
   inputs: PP2A [cytosol] (inhibits), IP3 [cytosol] (dual effect), CaM [cytosol] (dual effect), PKA [cytosol] (dual effect), Ca [cytosol] (dual effect), Gbg_i [cytosol] (activates), IP3R1 [cytosol] (dual effect)
   IP3R is activated by several pathways. IP3 binding in the presence of Ca activates IP3R [17, 20, 4, 12, 2, 9, 11, 5, 7, 13, 19, 18, 8, 6, 3]. PKC phosphorylates IP3R increasing the affinity of IP3 binding to IP3R, and therefore is not suffucient or required for any activity regulation, and will fall out of the logic [3]. IP3R can be also activated by phosphorylation by PKA [6] OR binding of Gbg_i [10, 14]. The inactivation of IP3R is conducted when Ca AND CAM are present [6, 3]. IP3R can also be inactivated when Ca is present without IP3 [3]. PP2A is a negative regulator that is dominant to PK
- AA [cytosol]: level 1 if S_52 = 1; otherwise 0
   inputs: PLA2 [cytosol] (activates)
   AA is activated by PLA2 [1-7].
- PI3K [cytosol]: level 1 if S_72 = 1 or S_91 = 1 or S_7 = 1 or S_3 = 1 and S_122 = 1 or S_80 = 1 or S_35 = 1; otherwise 0
   inputs: Src [cytosol] (activates), Fak [cytosol] (activates), Gbg_i [cytosol] (activates), Ras [cytosol] (activates), EGFR [cytosol] (activates), Crk [cytosol] (activates), Gab1 [cytosol] (activates)
   Ras can activate PI3K [10, 13, 9, 79, 11, 86, 29, 77, 60, 47, 24, 22, 66, 64, 42, 31, 69, 15, 35, 81, 67, 76, 3, 61, 72, 46, 31, 61, 69]. Src [26, 52, 14, 80, 38] AND EGFR [41, 12, 85, 21, 23, 14, 27, 76, 34, 84] can activate PI3K. Src and EGFR are in an AND since Src phosphorylation of EGFR creates a separate activation state of EGFR (see EGFR or PLC_g) [27, 41, 52, 14, 62, 51, 83]. Gbg_i can activate PI3K [45, 14, 30, 24, 8, 54, 42, 71]. Fak can activate PI3K [59, 4, 6, 22, 73, 57, 32, 39]. Crk can activate PI3K [1, 25]. Gab1 [41, 5, 34, 16, 55, 75, 34, 69, 78, 58] can activate PI3K. Rab1 ma
- p90RSK [cytosol]: level 1 if S_29 = 1 and S_85 = 1 and not (S_95 = 1); otherwise 0
   inputs: p90RSK [cytosol] (inhibits), PDK1 [cytosol] (activates), Erk [cytosol] (activates)
   DEFAULT CONTENT
- PLC_B [cytosol]: level 1 if S_80 = 1 and S_96 = 1 and not (S_88 = 1 and not (S_127 = 1)) or S_127 = 1; otherwise 0
   inputs: PLC_B [cytosol] (activates), PKA [cytosol] (inhibits), Gaq [cytosol] (dual effect), Gbg_i [cytosol] (activates)
   Gaq turns on PLC_B [14, 5, 2, 7, 3, 9], and after PLC_B opens up (from the Gaq stimulation), Gbg_i can also activate it [9, 8]. Gbg_i cannot activate on it's own [12, 14, 13, 10]. Thus, if PLC_B is ON AND Gbg_i is ON, PLC_B will stay ON [10, 13]. PKA is negative [12, 1], but only if Gaq is off. So PKA is dominant to Gbg_i [13], but not Gaq [13].
- p190RhoGAP [cytosol]: level 1 if S_122 = 1 and (S_72 = 1 or not (S_83 = 1) or not (S_97 = 1)) or S_72 = 1 and S_122 = 1; otherwise 0
   inputs: Src [cytosol] (activates), Fak [cytosol] (activates), p190RhoGAP [cytosol] (dual effect), p120RasGAP [cytosol] (inhibits)
   DEFAULT CONTENT
- Grb2 [cytosol]: level 1 if S_122 = 1 and S_72 = 1 or S_3 = 1 or S_37 = 1; otherwise 0
   inputs: Shc [cytosol] (activates), Src [cytosol] (activates), Fak [cytosol] (activates), EGFR [cytosol] (activates)
   Shc [29, 24, 3, 27, 26, 4, 15, 22, 7, 13, 23] OR EGFR [21, 25, 16, 24, 17, 1, 19] can activate Grb2. In an OR with these two is Fak AND Src [2, 9, 4, 10, 14, 6, 27]. Fak and Src are AND because after Fak is activated by integrins, Src must phosphorylate the sites of Fak that activate Grb2 [2, 8, 18, 11].
- MLCP [cytosol]: level 1 if S_88 = 1 and S_32 = 1 and not (S_45 = 1 or S_13 = 1 or S_107 = 1 or S_25 = 1) or not (S_45 = 1 or S_25 = 1 or S_32 = 1 or S_88 = 1 or S_13 = 1 or S_107 = 1); otherwise 0
   inputs: PKC [cytosol] (inhibits), PAK [cytosol] (inhibits), RhoK [cytosol] (dual effect), PKA [cytosol] (activates), Raf [cytosol] (inhibits), ILK [cytosol] (inhibits)
   RhoK [8, 9, 1, 12, 7, 16, 10, 14, 6, 11] OR ILK [8, 4, 6] OR PAK [5, 15, 6] OR Raf [2, 15, 6] OR PKC [6, 11] are negative regulators. PKA counteracts the phosphorylation of MLCP by RhoK, therefore it is a positive regulator of MLCP, dominant to RhoK [6]. MLCP will be ON otherwise [11].
- RalBP1 [cytosol]: level 1 if S_53 = 1; otherwise 0
   inputs: Ral [cytosol] (activates)
   RalBP1 is activated by Ral [2, 3, 1, 6].
- Mekk3 [cytosol]: level 1 if S_113 = 1 and not (S_91 = 1) or S_87 = 1 and not (S_91 = 1) or S_117 = 1 and not (S_91 = 1); otherwise 0
   inputs: Trafs [cytosol] (activates), IL1_TNFR [cytosol] (activates), Rac [cytosol] (activates), Gab1 [cytosol] (inhibits)
   Gab1 is a negative regulator of Mekk3 [8, 6]. We will make it dominant. TNFR [8, 2, 4], Trafs [8, 7, 3], and Rac [8, 1] can all activate Mekk3 independently, so they are all in an OR.
- PTEN [cytosol]: level 1 if S_133 = 1 and not (S_122 = 1 and S_102 = 1) or S_59 = 1 and S_65 = 1 and S_94 = 1 and S_128 = 1 and not (S_122 = 1 and S_102 = 1); otherwise 0
   inputs: Cdc42 [cytosol] (activates), Src [cytosol] (inhibits), PTEN [cytosol] (activates), Stress [extracellular] (activates), PI3K [cytosol] (activates), Pix_Cool [cytosol] (activates), Rho [cytosol] (activates)
   Very little information is known about the activation of PTEN. Cdc42-alphaPIX complex AND Rho AND PI3K have to be present to activate/recruit PTEN [10, 5]. PTEN can be also activated by stress [3, 2]. Src deactivates PTEN when PTEN is ON [2].
- PIP_4 [cytosol]: level 1 if S_102 = 1 and not (S_103 = 1) and S_31 = 1 and not (S_119 = 1 and S_103 = 1 or S_94 = 1 and S_103 = 1) or S_103 = 1 and not (S_94 = 1) and not (S_119 = 1) and not (S_119 = 1 and S_103 = 1 or S_94 = 1 and S_103 = 1) or S_44 = 1 and not (S_103 = 1) and not (S_119 = 1 and S_103 = 1 or S_94 = 1 and S_103 = 1); otherwise 0
   inputs: PIP_4 [cytosol] (dual effect), PI4K [cytosol] (activates), PTEN [cytosol] (activates), PI3K [cytosol] (inhibits), PI5K [cytosol] (inhibits), PIP2_34 [cytosol] (activates)
   PI3K [22, 26, 25, 30, 29, 15, 17, 32, 13, 4, 24, 11] OR PI5K [25, 10, 5, 6, 31, 7, 24, 8, 9, 3, 21, 14, 19] negatively regulate PIP4 by phosphorylation. PI4K [18, 25, 26, 10, 21, 14, 1, 19] OR (PTEN AND PIP2_34) [12, 29, 23, 20, 16, 24, 1, 16] are positive regulators of PIP4. The positive regulators are dominant to the negative ones when PIP4 is ON . Thus the negative regulators are dominant to the positive ones when PIP4 is OFF.
- Myosin [cytosol]: level 1 if S_25 = 1 and (not (S_99 = 1) or not (S_104 = 1)) and not (S_99 = 1 and S_104 = 1) or S_77 = 1 and S_129 = 1 and not (S_104 = 1) and not (S_99 = 1 and S_104 = 1) or S_32 = 1 and (not (S_104 = 1) or not (S_99 = 1)) and not (S_99 = 1 and S_104 = 1) or S_129 = 1 and S_77 = 1 and not (S_99 = 1) and not (S_99 = 1 and S_104 = 1) or S_107 = 1 and (not (S_99 = 1) or not (S_104 = 1)) and not (S_99 = 1 and S_104 = 1) or S_104 = 1 and not (S_99 = 1) and not (S_99 = 1 and S_104 = 1); otherwise 0
   inputs: CaM [cytosol] (activates), PAK [cytosol] (activates), RhoK [cytosol] (activates), MLCK [cytosol] (activates), Myosin [cytosol] (dual effect), ILK [cytosol] (activates), MLCP [cytosol] (inhibits)
   MLCP turns Myosin OFF if it was ON [12, 11, 8, 3, 5]. If Myosin is OFF, MLCP has no effect and either RhoK [9, 15, 12, 5, 3, 10, 1, 20, 7] OR (CaM [4, 5, 8, 14] AND MLCK [13, 9, 19, 11, 12, 18, 5, 17, 14]) OR ILK [2, 3, 8, 7] OR PAK [9, 7] can turn ON Myosin. The same OR combination will activate Myosin if Mysosin OR MLCP is OFF, but if Myosin is ON and MLCP is OFF, Myosin will remain ON regardless.
- Gai [cytosol]: level 1 if S_120 = 1 and not (S_80 = 1) and not (S_105 = 1) or S_80 = 1 and S_105 = 1 and not (S_82 = 1) or S_88 = 1 and S_68 = 1 and not (S_46 = 1) and not (S_80 = 1) and not (S_105 = 1); otherwise 0
   inputs: alpha_iR [cytosol] (activates), RGS [cytosol] (inhibits), alpha_sL [extracellular] (activates), alpha_sR [cytosol] (inhibits), PKA [cytosol] (activates), Gbg_i [cytosol] (dual effect), Gai [cytosol] (dual effect)
   The main activator of Gai is the GPCR alpha-i_R {[17, 1, 3, 12, 11]}, but alpha-s_R can also stimulate [5, 1, 11]. Gbg_is a GDI for Gai, which keeps Gai OFF when it is OFF {[7, 9, 8, 12]}. PKA is a positive regulator {[5, 1, 13, 15]}. Gai is activated by alpha-i_R when Gai is OFF AND Gbg_is OFF {[1, 7, 9, 8, 5, 1, 11]}. Alternatively, Gai is activated when Gai is OFF AND Gbg_g is OFF AND alpha-s_R is OFF AND PKA is ON and alpha-s_lig are ON {[5, 1, 11, 13, 15]}. RGS is a negative regulator {[10, 6, 2, 14, 18, 12]}. Also, Gai is deactivated by RGS when Gai is GTP-bound (i.e., ON) {[10, 6, 2, 4,
- Palpha_sR [cytosol]: level 1 if S_46 = 1 and S_69 = 1; otherwise 0
   inputs: alpha_sR [cytosol] (activates), GRK [cytosol] (activates)
   DEFAULT CONTENT
- ILK [cytosol]: level 1 if S_67 = 1; otherwise 0
   inputs: PIP3_345 [cytosol] (activates)
   ILK activation requires PIP3_345 [12, 2, 4, 13, 6]. It also requires phosphorylation on ser343, but the kinase for that is unknown so that requirement will need to be omitted [6]. With PIP3_345 activation, ILK is ON and can signal to AKT and GSK3 [6]. However, Integrins need to be ON for ILK to signal to alpha and beta Parvin and participate in focal adhesions dynamics [8, 1, 5, 11, 9, 7]. Thus, integrin stimulation of ILK amounts to a second ON state. Since each node can only have one ON state, integrins will be an input (in an AND relation with ILK) to the Parvins to indicate the two forms o
- Integrins [cytosol]: level 1 if S_130 = 1 and not (S_108 = 1) and S_131 = 1 and S_11 = 1 and S_107 = 1 or S_122 = 1 and not (S_130 = 1) and not (S_131 = 1) and not (S_108 = 1) and not (S_11 = 1) and not (S_107 = 1) or S_108 = 1 and not (S_122 = 1) and not (S_107 = 1) or S_11 = 1 and not (S_108 = 1) and not (S_107 = 1) and S_131 = 1; otherwise 0
   inputs: PP2A [cytosol] (dual effect), Src [cytosol] (dual effect), ECM [extracellular] (dual effect), Integrins [cytosol] (dual effect), Talin [cytosol] (dual effect), ILK [cytosol] (dual effect)
   Talin is required for (inside-out) activation of Integrins [42, 7, 31, 8, 17, 45, 20, 25, 28]. ECM is required for (outside-in) activation [16, 30, 29, 19, 10, 4, 43, 14, 6, 21, 40]. When Talin AND ECM are ON, Integrins are activated and clustered. That will define Integrins as ON for the model. Src deactivates Integrins by direct phosphorylation of Integrins that displaces Talin [34, 31, 46, 19, 44, 22, 24]. Src deactivation is dominant to Talin activation, but only when Integrins are ON [17]. ILK also phosphorylates Integrins [36, 12] and it is likely that that phosphorylation negatively reg
- Mek [cytosol]: level 1 if S_84 = 1 and S_13 = 1 and not (S_130 = 1 and S_109 = 1) or S_25 = 1 and S_126 = 1 and not (S_130 = 1 and S_109 = 1) or S_39 = 1 and S_13 = 1 and not (S_130 = 1 and S_109 = 1) or S_101 = 1 and S_13 = 1 and not (S_130 = 1 and S_109 = 1) or S_126 = 1 and not (S_130 = 1 and S_109 = 1) or S_13 = 1 and S_126 = 1 and not (S_130 = 1 and S_109 = 1); otherwise 0
   inputs: Mekk2 [cytosol] (activates), PP2A [cytosol] (inhibits), Mek [cytosol] (activates), Tpl2 [cytosol] (activates), PAK [cytosol] (activates), Raf [cytosol] (activates), Mekk1 [cytosol] (activates), Mekk3 [cytosol] (activates)
   PP2A is a negative regulator of Mek when it is ON [39, 46, 33, 36, 4, 61, 35, 12, 30]. Pak activates Mek [55, 24, 45, 2, 38] and is required, but not sufficient for Mek activity [8, 52, 2], however, reference [] shows that the presence of Pak is required for PDGF stimulation, not EGF. Therefore, PAK is in an AND with the Raf pathway, but the Raf pathway without PAK is sufficient to activate MEK without PAK activity. Raf can activate Mek [16, 65, 64, 20, 7, 9, 53, 47, 49, 26, 6, 14, 28, 51, 37, 63, 43, 24, 34, 41, 11, 56, 17, 57, 27, 42, 5, 25, 58, 2]. Tpl2 can as well [22, 53, 3, 41, 61, 60, 5
- CaMKK [cytosol]: level 1 if S_77 = 1; otherwise 0
   inputs: CaM [cytosol] (activates), PKA [cytosol] (inhibits)
   DEFAULT CONTENT
- Vinc [cytosol]: level 1 if S_11 = 1 and S_122 = 1 or S_71 = 1 and S_111 = 1 and S_11 = 1 and not (S_4 = 1); otherwise 0
   inputs: Src [cytosol] (activates), Vinc [cytosol] (activates), Talin [cytosol] (activates), Actin [cytosol] (activates), PIP2_45 [cytosol] (inhibits)
   In the model, Vinculin (Vinc) is considered ON when it is in the open conformation. Opening Vinc is a two step process [8]. Talin is required for one step [17, 9, 15, 16, 8, 12, 10]. It's not certain what is responsible for the second step; originally PIP2_45 was thought to be an activator of Vinc [9, 5, 15, 11, 17, 18, 10], so it might be a candidate. However, there is newer evidence that indicates that PIP2_45 is not required for activation, but, rather is involved in the negative regulation of Vinc [8, 21]. At this time, Src is a reasonable candidate [12, 8] and will be used. Therefore Vinc
- Nck [cytosol]: level 1 if S_33 = 1 or S_3 = 1; otherwise 0
   inputs: Cas [cytosol] (activates), EGFR [cytosol] (activates)
   Cas [5, 2] OR EGFR [4, 1] can activate Nck.
- IL1_TNFR [cytosol]: level 1 if S_124 = 1; otherwise 0
   inputs: IL1_TNF [extracellular] (activates)
   IL-1_TNFR is stimulated by IL1_TNF.
- RhoGDI [cytosol]: level 1 if not (S_93 = 1 or S_4 = 1 or S_45 = 1) or not (S_45 = 1 or S_93 = 1 or S_4 = 1); otherwise 0
   inputs: PKC [cytosol] (inhibits), AA [cytosol] (inhibits), PIP2_45 [cytosol] (inhibits)
   PIP2_45 [2, 8, 4, 9, 5, 7], AA [2], or PKC [6] are all negative regulators of RhoGDI. They are in an OR relationship. When PIP2_45, AA and PKC are all OFF, RhoGDI is ON.
- MKPs [cytosol]: level 1 if S_90 = 1 and S_40 = 1 or S_12 = 1 and S_40 = 1 or S_29 = 1 and S_40 = 1; otherwise 0
   inputs: cAMP [cytosol] (activates), SAPK [cytosol] (activates), p38 [cytosol] (activates), Erk [cytosol] (activates)
   {ERK [10, 3, 5, 8, 11, 6, 9] OR SAPK [2, 1] OR p38 [5, 2, 1]} can activate MKPs, and they are in an AND with cAMP since cAMP induces MKP expression [, 1].
- MLK2 [cytosol]: level 1 if S_65 = 1 and S_90 = 1 or S_117 = 1 and S_90 = 1; otherwise 0
   inputs: Cdc42 [cytosol] (activates), SAPK [cytosol] (activates), Rac [cytosol] (activates)
   MLK2 is activated by Rac OR Cdc42 [6, 4, 2]. SAPK phosphorylates MLK2 and appears to be necessary for MLK2-activated apoptosis [3, 5]. However, with no negative regulators of MLK2 activity described, we will not make SAPK sufficient for MLK2 activation.
- Rac [cytosol]: level 1 if S_57 = 1 and S_131 = 1 and S_108 = 1 and not (S_97 = 1 and S_117 = 1 or S_100 = 1 and S_117 = 1 or S_114 = 1 and not (S_25 = 1)) or S_54 = 1 and S_131 = 1 and S_108 = 1 and not (S_97 = 1 and S_117 = 1 or S_100 = 1 and S_117 = 1 or S_114 = 1 and not (S_25 = 1)) or S_59 = 1 and (not (S_25 = 1) and S_65 = 1 and not (S_30 = 1) and not (S_54 = 1) and not (S_57 = 1) and not (S_117 = 1) and S_131 = 1 and S_108 = 1 and not (S_114 = 1) or S_25 = 1 and S_80 = 1 and S_131 = 1 and S_108 = 1 and not (S_65 = 1) and not (S_117 = 1) or not (S_80 = 1) and not (S_117 = 1) and S_131 = 1 and S_108 = 1 and S_65 = 1) and not (S_114 = 1 and not (S_25 = 1)) or S_30 = 1 and S_131 = 1 and S_108 = 1 and not (S_97 = 1 and S_117 = 1 or S_100 = 1 and S_117 = 1 or S_114 = 1 and not (S_25 = 1)); otherwise 0
   inputs: PAK [cytosol] (dual effect), ECM [extracellular] (activates), Akt [cytosol] (inhibits), Tiam [cytosol] (dual effect), DOCK180 [cytosol] (dual effect), RhoGDI [cytosol] (inhibits), Cdc42 [cytosol] (dual effect), Integrins [cytosol] (activates), Pix_Cool [cytosol] (activates), RasGRF_GRP [cytosol] (dual effect), p190RhoGAP [cytosol] (inhibits), Gbg_i [cytosol] (dual effect), Rac [cytosol] (dual effect), RalBP1 [cytosol] (inhibits)
   Rac is defined ON when it is localized at the plasma membrane and GTP loaded. Akt is a negative regulator of Rac [15, 74, 43] and, based on other aspects of the network, will be made dominant when Rac is ON. RalBP1 [23, 52, 63] and p190RhoGAP [69, 61] are GAPs and negative regulators for Rac. RhoGDI is also a negative regulator of Rac [71, 37, 72, 1, 22, 45] because it sequesters GDP/GTP bound Rac. Cell attachment to ECM required for Rac to be localized at the plasma membrane, therefore, ECM AND Integrins a necessary for Rac activation [57]. PAK [67] OR Integrins AND ECM [64] are able to break
- DGK [cytosol]: level 1 if S_45 = 1 and S_27 = 1 or S_3 = 1 or S_122 = 1 and S_73 = 1 and S_86 = 1; otherwise 0
   inputs: PKC [cytosol] (activates), Src [cytosol] (activates), Ca [cytosol] (activates), DAG [cytosol] (activates), EGFR [cytosol] (activates), PA [cytosol] (activates)
   EGFR [3, 6], Src [6], PKC [3, 6, 2], Ca [6, 2] and PA [6] can activate DGK. However, there are multiple isozymes of DGK that are regulated differently. [3, 6]. Our network will reflect activation pathways by EGFR [3, 6] OR (PKC AND DAG) [3] OR (Ca AND PA AND Src) [6, 2].
- PI5K [cytosol]: level 1 if S_119 = 1 and S_11 = 1 or S_9 = 1 or S_86 = 1 or S_122 = 1 and not (S_119 = 1) and S_72 = 1 and not (S_11 = 1) or S_32 = 1; otherwise 0
   inputs: Src [cytosol] (activates), RhoK [cytosol] (activates), ARF [cytosol] (activates), Talin [cytosol] (dual effect), Fak [cytosol] (activates), PI5K [cytosol] (dual effect), PA [cytosol] (activates)
   PI5K is activated by RhoK [18, 7, 32, 8, 29, 15, 4, 22, 6, 28], PA [15, 29, 16, 9, 34, 10, 19, 38, 18, 33, 37, 36, 28], and ARF [16, 5, 33, 34, 3, 38, 2, 36, 18, 28]. They all can activate PI5K independently [18], so they are in an OR relation. When PI5K is OFF and talin is OFF, then Src AND Fak can activate PI5K [35, 32, 27, 30, 11, 13, 18, 28]. When PI5K is ON and talin is ON, PI5K is localized to focal adhesions and ON [11, 13, 13, 24, 23, 14, 21, 35, 12, 26, 39, 18]. There is evidence that integrin and PI5K binding to talin is mutually exclusive, but it is not clear if this is the case [17
- alpha_iR [cytosol]: level 1 if S_64 = 1 and not (S_74 = 1 and (not (S_120 = 1) and not (S_64 = 1) and not (S_1 = 1) or S_1 = 1)) or S_1 = 1 and not (S_74 = 1) and not (S_74 = 1 and (not (S_120 = 1) and not (S_64 = 1) and not (S_1 = 1) or S_1 = 1)) or S_120 = 1 and not (S_74 = 1 and (not (S_120 = 1) and not (S_64 = 1) and not (S_1 = 1) or S_1 = 1)); otherwise 0
   inputs: alpha_iR [cytosol] (dual effect), alpha_iL [extracellular] (dual effect), B_Arrestin [cytosol] (inhibits), Palpha_iR [cytosol] (dual effect)
   alpha-i_R is stimulated by its ligand alpha-i_lig. GRK phosphorylates alpha-i_R, but this has no effect on its own [10, 6, 4, 9, 8]. When GRK does phosphorylate alpha-i_R, B_Arrestin has to be ON to turn alpha-i_R OFF [5, 1]. GRK only phosphorylates alpha-i_R when alpha-i_R is ON [6], so alpha-i_R will be an input to itself. The external inputs will not be dominant to the negative regulators (otherwise the negative regulators really have no effect). Note, our GPCRs are separated into two nodes so that more realistic and precise simulation can be conducted. Since the phosphorylation of GPCRs an
- Src [cytosol]: level 1 if S_46 = 1 and S_74 = 1 and not (S_47 = 1 and S_122 = 1) or S_33 = 1 and S_56 = 1 and not (S_47 = 1 and S_122 = 1) or S_34 = 1 and not (S_47 = 1 and S_122 = 1) or S_72 = 1 and S_56 = 1 and not (S_47 = 1 and S_122 = 1) or S_79 = 1 and S_74 = 1 and not (S_47 = 1 and S_122 = 1) or S_105 = 1 and S_74 = 1 and not (S_47 = 1 and S_122 = 1) or S_3 = 1 and not (S_47 = 1 and S_122 = 1); otherwise 0
   inputs: alpha_sR [cytosol] (activates), Src [cytosol] (activates), PTPa [cytosol] (activates), Cas [cytosol] (activates), B_Arrestin [cytosol] (activates), Fak [cytosol] (activates), PTP1b [cytosol] (activates), Csk [cytosol] (inhibits), EGFR [cytosol] (activates), Gas [cytosol] (activates), Gai [cytosol] (activates)
   PTPa is a Src activator when Src is phosphorylated on Tyr527 (i.e. OFF)[15, 50, 60, 1, 23, 45]. Cas [19, 40, 25] and PTP1b [53, 1, 16, 60] and Fak [17, 38, 47, 43, 15, 13, 36, 9, 19, 23, 32, 29, 42, 11, 4, 31] are positive regulators. The activation logic is following: (PTP1b AND Cas) OR (Fak AND PTP1b) [31, 16]. Another way to activate Src is through B_Arrestin [22, 17, 3, 10, 59] AND (alpha-s_R [30, 55, 38, 59] OR Gai [44, 49, 31, 14, 59] OR Gas [31, 49, 19, 59]. Csk is a negative regulator which inactivates Src when Src is ON [6, 48, 31, 43, 7, 21, 19, 14, 27, 38, 12, 28, 58, 15, 56, 29, 59
- Palpha_1213R [cytosol]: level 1 if S_76 = 1 and S_69 = 1; otherwise 0
   inputs: alpha_1213R [cytosol] (activates), GRK [cytosol] (activates)
   DEFAULT CONTENT
- Tab_12 [cytosol]: level 1 if S_87 = 1 and not (S_12 = 1); otherwise 0
   inputs: Trafs [cytosol] (activates), p38 [cytosol] (inhibits)
   Tab_1_2 is activated by Trafs [3, 4]. p38 is a dominant negative regulator of Tab_1_2 [2, 1]
- Tpl2 [cytosol]: level 1 if S_87 = 1; otherwise 0
   inputs: Trafs [cytosol] (activates)
   Tpl2 is activated by Trafs [1]
- Gaq [cytosol]: level 1 if S_8 = 1 and not (S_127 = 1) and not (S_75 = 1) or S_127 = 1 and not (S_82 = 1) and not (S_96 = 1) and S_75 = 1; otherwise 0
   inputs: RGS [cytosol] (inhibits), alpha_qR [cytosol] (activates), PLC_B [cytosol] (inhibits), Gbg_q [cytosol] (dual effect), Gaq [cytosol] (dual effect)
   The activator of Gaq is the GPCR alpha-q_R [14, 1, 4, 13, 12]. Gaq is activated by alpha-q_R when Gaq is OFF AND Gbg_q is OFF [1, 8, 11, 10, 5, 1, 12]. Gbg_q is a GDI for Gaq, which keeps Gaq OFF when it is OFF [8, 11, 10, 13]. Gaq is deactivated by RGS when Gaq is GTP-bound (i.e., ON) [9, 7, 2, 3, 13]. RGS is in an OR with PLCb [6, 3, 15]. We are requiring RGS OR PLC_B to stimulate the GTPase activity of Gaq, so if Gaq is ON and RGS OR PLCb is OFF, Gaq will stay ON even in the absence of alpha-q_R activation (unless there is an initial condition of Gbg_q OFF) otherwise, RGS and PLC_B would si
- Rho [cytosol]: level 1 if S_19 = 1 and not (S_114 = 1) and not (S_128 = 1) or S_128 = 1 and not (S_20 = 1) and not (S_88 = 1) and not (S_97 = 1); otherwise 0
   inputs: RhoGDI [cytosol] (inhibits), Graf [cytosol] (inhibits), PKA [cytosol] (inhibits), p190RhoGAP [cytosol] (inhibits), Rho [cytosol] (dual effect), p115RhoGEF [cytosol] (activates)
   PKA is a negative regulator [1, 11], and we are making it dominant (except when GDI is OFF) because it works through phosphorylation that enhances GDI binding [11, 17, 9]. Graf [6, 14, 4], p190RhoGap [20, 16, 18, 33, 22, 8, 28, 21, 24, 31], and RhoGDI [29, 5, 32, 26, 30, 8, 12] are negative regulators as well. If {p190RhoGap OR Graf are ON} AND Rho is ON, Rho will be OFF because they are both Gaps. If {Graf OR p190RhoGap are ON} AND RhoGDI is ON AND Rho is OFF, Rho will be OFF because Rho GDI will keep Rho in the GDP bound state. In the absence of the negative regulators, RhoGEF will turn Rho
- MLCK [cytosol]: level 1 if S_77 = 1 and not (S_88 = 1) and not (S_25 = 1) and not (S_25 = 1 or S_88 = 1) or S_29 = 1 and not (S_88 = 1) and not (S_25 = 1) and not (S_25 = 1 or S_88 = 1); otherwise 0
   inputs: CaM [cytosol] (activates), PAK [cytosol] (inhibits), PKA [cytosol] (inhibits), Erk [cytosol] (activates)
   PKA [9, 1, 12] OR PAK [7, 18, 22, 1, 21, 9, 19, 8] can turn OFF MLCK. We have them as dominant. When both of those negative regulators are OFF, Erk [13, 2, 10, 20, 14, 17, 15, 6] OR CaM [5, 7, 16, 11] will turn MLCK ON.
- PP2A [cytosol]: level 1 if not (S_3 = 1) or not (S_3 = 1); otherwise 0
   inputs: EGFR [cytosol] (inhibits)
   Src [6] OR EGFR [6, 9, 2] are negative regulators of PP2A. However, PP2A seems to inactivate Src [1], therefore the effect of Src will fall out of the logic. cAMP [9, 7] can activate PP2A, also, PP2A can reactivate itself [6].
- CaMK [cytosol]: level 1 if S_110 = 1 and S_77 = 1; otherwise 0
   inputs: PP2A [cytosol] (inhibits), CaM [cytosol] (activates), CaMKK [cytosol] (activates)
   CamKK and CaM are activatiors of CaMK [2, 5, 4, 8], in an AND relationship [5]. PP2A is a negative regulator [7, 1, 6, 3, 4], but is not dominant to the stimulators above [5].
- Rap1 [cytosol]: level 1 if S_132 = 1 and S_122 = 1 and S_40 = 1 and (not (S_134 = 1) or not (S_105 = 1)) or S_88 = 1 and (not (S_134 = 1) or not (S_105 = 1)) and S_122 = 1 and S_40 = 1; otherwise 0
   inputs: Src [cytosol] (activates), CaMK [cytosol] (activates), cAMP [cytosol] (activates), Rap1 [cytosol] (inhibits), PKA [cytosol] (activates), Gai [cytosol] (inhibits)
   Rap1 is activated by cAMP [16, 17, 9, 3, 11, 4, 13], and the ability of cAMP to activate Rap1 has been shown to require Src AND PKA [2, 14]. Thus, cAMP, Src, and {PKA OR CaMK} are in a three-way AND. CaMK is OR with PKA because they phosphorylate the same site [10]. This may also explain why PKA is not necessary to activate Rap1 [3]. Gai is a negative regulator of Rap1 through RapGAP [6, 8] which is not included in the network. Since the negative regulation is through GAP activity, Gai will be dominant and turn Rap1 OFF only when Rap1 is ON.
- Raf_DeP [cytosol]: level 1 if S_135 = 1 and not (S_28 = 1) or S_130 = 1 and S_43 = 1 and not (S_135 = 1); otherwise 0
   inputs: PP2A [cytosol] (activates), Raf_Rest [cytosol] (activates), Raf_DeP [cytosol] (dual effect), Raf_Loc [cytosol] (inhibits)
   DEFAULT CONTENT
- GCK [cytosol]: level 1 if S_87 = 1; otherwise 0
   inputs: Trafs [cytosol] (activates)
   GCK is activated by Trafs {[4], Lewis, [3], Lee}.
- Trx [cytosol]: level 1 if S_87 = 1 or S_133 = 1; otherwise 0
   inputs: Trafs [cytosol] (activates), Stress [extracellular] (activates)
   Trx will be called OFF when it is reduced and ON when it is oxidized. It is normally OFF (reduced) and is turned on by Stress (particularly oxidative stress) [1]
- Gbg_s [cytosol]: level 1 if S_46 = 1 and not (S_79 = 1) and not (S_138 = 1) or S_79 = 1; otherwise 0
   inputs: alpha_sR [cytosol] (activates), Gbg_s [cytosol] (inhibits), Gas [cytosol] (dual effect)
   Gbg_s is an idealized Gbg that specifically binds Gas. Gbg_s is activated by the GPCR alpha-s_R when it is associated with Gas (i.e., when both Gas and Gbg_s are OFF). It is deactivated when Gas is GDP-bound (OFF) (and Gbg_s is OFF) unless they are both OFF and alpha-s_R is ON. If Gas is ON, then Gbg_s is separated and is ON. {[8, 1, 9, 6, 7, 3, 2] }